MNXR104467: Sulfate transport via sodium symport

Reaction: 2 Na(+) (MNXM27) [side 1] + sulfate (MNXM58) [side 1] = 2 Na(+) (MNXM27) [side 2] + sulfate (MNXM58) [side 2]
Mass and charge balanced. Transport between compartments.
Compounds:
- Na(+) (MNXM27; chebi:29101), Na, charge 1, SMILES [Na+]
- sulfate (MNXM58; chebi:16189), O4S, charge -2, SMILES O=S(=O)([O-])[O-]

The same reaction in each source database:
- BiGG SO4t4_2 (Sulfate transport via sodium symport): 2 Sodium [cytosol] + Sulfate [cytosol] = 2 Sodium [extracellular] + Sulfate [extracellular]
- ModelSEED rxn12811 (sulfate transport via sodium symport; SO4t4_2): Sulfate [outside] + 2 Na+ [outside] = Sulfate [inside] + 2 Na+ [inside]
- VMH SO4t4_2: 2 Sodium [extracellular] + sulfate [extracellular] => 2 Sodium [cytosol] + sulfate [cytosol]
